Pathway figure: Relationship between integrin AvB3, thyroid hormones, TF/FVIIa, angiogenesis, inflammation, and thrombus formation
Paper: Cancer-Associated Thrombosis: Risk Factors, Molecular Mechanisms, Future Management. Marwa S. Hamza, et al. Clin Appl Thromb Hemost. 2020 Jan-Dec;26:1076029620954282. PMC7476343, F2
Automatic matches of the figure's words to Homo sapiens gene names (unchecked): NFKB1, NFKB2, REL, RELA, RELB, TFPI, TF, VEGFD, VEGFB, PGF, VEGFA, VEGFC

Caption: Relationship between integrin αvβ3, thyroid hormones, TF/FVIIa, angiogenesis, inflammation, and thrombus formation. When TF is released, it activates factor VII (VIIa) forming a complex that activates thrombus formation. TF is expressed on vascular endothelial cells, circulating monocyte and platelet where its activation upregulates VEGF that promotes angiogenesis. Non-genomic actions of thyroid hormones are initiated on integrin αvβ3. Thyroid hormones activate the NF-kB pathway, thus promoting the production of VEGF, cell proliferation and angiogenesis. Thrombus formation and angiogenesis stimulation affect inflammation pathway and vice versa. Either sulfated non-anticoagulant LMWH (SNACH) or integrin αvβ3 receptor blockade suppresses inflammation, angiogenesis, and indirectly the thrombosis processes. abbreviations: ABP-280, actin-binding protein 280; NF-KB, nuclear factor kappa B; TF, tissue factor; TFPI, tissue factor pathway inhibitor; TREs, thyroid hormone response elements; TRs, thyroid hormone receptors. (Modified with permission from Mousa SA. Heparin and low-molecular weight heparins in thrombosis and beyond. Methods Mol Biol 2010;663:109-132.).
